A drug

## Properties
  Formula: C16H19N3O4S
  Exact mass: 349.1096
  Mol weight: 349.41

## Efficacy
  Antineoplastic, Histone deacetylase inhibitor

## Pathways of the targets
  Cell cycle (hsa04110)
  Notch signaling pathway (hsa04330)
  Pathways in cancer (hsa05200)

## Class
  Antineoplastic
  DG03133  Histone deacetylase inhibitor

The drug described above: Resminostat (INN)
KEGG drug D13021

## Classification
  Anatomical Therapeutic Chemical (ATC) classification > L ANTINEOPLASTIC AND IMMUNOMODULATING AGENTS > L01 ANTINEOPLASTIC AGENTS > L01X OTHER ANTINEOPLASTIC AGENTS > L01XH Histone deacetylase (HDAC) inhibitors > L01XH07 Resminostat
  Drug groups > Antineoplastic > DG03133  Histone deacetylase inhibitor
  Target-based classification of drugs > Enzymes > Hydrolases (EC3) > Histone deacetylase > HDAC

## Comment
  ATC code: L01XH07

## Cross-references
  CAS: 864814-88-0
  PubChem: 505028118
